CDS1
Organism: Homo sapiens
Identifier: Q92903
Protein name: Phosphatidate cytidylyltransferase 1

Regulation collected from pathway and interaction resources:
- CHEK2 (Serine/threonine-protein kinase Chk2) acts on CDS1 [Kinexus; PMID 10973490, 12805407, 12855706, 15213307, 18538787, 18644861]
- ATM (Serine-protein kinase ATM) activates CDS1 [KEGG, Kinexus, RLIMS-P; PMID 10973490, 12024051, 17918214, 10744722]
- PPM1A (Protein phosphatase 1A) acts on CDS1 [Kinexus; PMID 10973490, 12855706, 15213307]
- PPM1D (Protein phosphatase 1D) acts on CDS1 [Kinexus; PMID 10973490, 12855706]
- PRKDC (DNA-dependent protein kinase catalytic subunit) acts on CDS1 [Kinexus; PMID 10973490, 12805407]
- ATR (Serine/threonine-protein kinase ATR) acts on CDS1 [Kinexus; PMID 10973490]
- MAP3K20 (Mitogen-activated protein kinase kinase kinase 20) acts on CDS1 [Kinexus; PMID 10973490]
- PLK1 (Serine/threonine-protein kinase PLK1) acts on CDS1 [Kinexus; PMID 10973490]
- TTK (Dual specificity protein kinase TTK) acts on CDS1 [Kinexus; PMID 10973490]
- Signalling regulators without a cited paper, each activates CDS1: DAG1, INPP5J [Cui2007, Wang]; ETV6, SLC33A1, TRIM29 [KEGG]
- Phosphorylation at Ser35 by CHEK2 [KEA; PMID 10973490]
- Phosphorylation at Thr68 by ATM [KEA, RLIMS-P; PMID 10973490, 10744722]; ATR [KEA; PMID 10973490]; CHEK2 [KEA; PMID 10973490]; PLK1 [KEA; PMID 10973490]; PPM1D [KEA; PMID 10973490]; PRKDC [KEA; PMID 10973490]; TTK [KEA; PMID 10973490]; MAP3K20 [KEA; PMID 10973490]

Intercellular roles and location: intracellular, transmembrane